Level of organisation: Cellular
Cell type: hepatocyte
Component: process cellular homeostasis (GO:0019725), action abnormal
Component: process apoptotic process (GO:0006915), action decreased
Upstream events: Activation, Long term AHR receptor driven direct and indirect gene expression changes
Downstream events: N/A, Hepatotoxicity, Hepatopathy, including a constellation of observable effects
Taxa (evidence): rat, mouse

Name: Changes/Inhibition, Cellular Homeostasis and Apoptosis
Key event 853, AOP-Wiki

Part of:
- Sustained AhR Activation leading to Rodent Liver Tumours (AOP 41, as key event)

How it works:
Tumor promotion requires a perturbation in the balance between cell gain via mitosis and cell loss via apoptosis (Roberts et al., 1997). Indirectly, the inhibition of apoptosis in either damaged or initiated cells favors their survival, and inhibition of apoptosis af- fords initiated cells an increased opportunity for clonal expansion and autonomous growth with the chance to acquire additional mutations during the process of tumor progression. AHR activation inhibits apoptosis in altered hepatic foci (i.e., initiated hepatic cells), and this inhibition affords cells within altered hepatic foci a sur- vival advantage and increases the likelihood that these cells will acquire additional mutations.

How it is measured or detected:
For this KE, initiation-promotion studies provide indirect evidence of inhibition of intrafocal apoptosis due to sustained AHR activation and direct evidence of a threshold for the clonal expansion of altered hepatic foci (Dragan and Schrenk, 2000; Teeguarden et al., 1999). Although increases of cell proliferation could contribute to the increase in size and volume fraction of altered hepatic foci, the greater magnitude of inhibition of apoptosis suggests it is the primary factor contributing to clonal expansion of altered hepatic foci, at least early on (Luebeck et al., 2000; Moolgavkar et al., 1996; Stinchcombe et al., 1995). AHR activators inhibit apoptosis produced by UV light exposure of human cell lines and rat primary hepatocytes (Ambolet-Camoit et al., 2010; Chopra et al., 2009, 2010; Schwarz et al., 2000). Inhibition of apoptosis in primary rat hepatocytes was mediated through phosphorylation and inactivation of p53 and modulation of Mdm2, Tfgb1/4, and AGR2; in addition, inhi- bition of apoptosis required protein synthesis (Ambolet-Camoit et al., 2010; Chopra and Schrenk, 2011; Chopra et al., 2009, 2010; Davis et al., 2001; Franc et al., 2008; Paajarvi et al., 2005; Worner and Schrenk, 1996, 1998). Cytotoxicity appears to occur after intrafocal apoptosis inhibition is measured and inflammation-driven cell proliferation is a somewhat later event. What remains unknown is whether a proliferative response in stem and stellate cells occurs earlier or at the same time as intrafocal apoptosis inhibition.
Quantitative stereology is used to quantify the growth of AHF and such studies provide a measure of this KE (Hendrich et al., 1987; Dragan et al., 1997; Teeguarden et al., 1999; Viluksela et al., 2000).

Taxonomic applicability:
Rodents are highly susceptible to the hepatotoxic, proliferative, and carcinogenic effects of sustained AHR activation induced by TCDD and other dioxin-like chemicals (Hailey et al., 2005; Goodman and Sauer, 1992; Kociba et al., 1978). The sustained AHR activation rodent liver tumor promotion AOP appears to be a pathway that very likely requires exceedance of a threshold for sustained AHR activation for liver cancers to occur in rodents.

References:
Ambolet-Camoit, A., Bui, L.C., Pierre, S., Chevallier, A., Marchand, A., Coumoul, X., Garlatti, M., Andreau, K., Barouki, R., Aggerbeck, M., 2010. 2,3,7,8- tetrachlorodibenzo-p-dioxin counteracts the p53 response to a genotoxicant by upregulating expression of the metastasis marker agr2 in the hep- atocarcinoma cell line HepG2. Toxicol. Sci. 115, 501-512.
Chopra, M., Dharmarajan, A.M., Meiss, G., Schrenk, D., 2009. Inhibition of UV-C light-induced apoptosis in liver cells by 2,3,7,8-tetrachlorodibenzo-p-dioxin. Toxicol. Sci. 111, 49-63.
Chopra, M., Gahrs, M., Haben, M., Michels, C., Schrenk, D., 2010. Inhibition of apoptosis by 2,3,7,8-tetrachlorodibenzo-p-dioxin depends on protein biosyn- thesis. Cell Biol. Toxicol. 26, 391-401.
Chopra, M., Schrenk, D., 2011. Dioxin toxicity, aryl hydrocarbon receptor signaling, and apoptosis-Persistent pollutants affect programmed cell death. Crit. Rev. Toxicol. 41:292-320.
Davis W., J.W., Lauer, F.T., Burdick, A.D., Hudson, L.G., Burchiel, S.W., 2001. Prevention of apoptosis by 2,3,7,8-tetrachlorodibenzo-p-dioxin (TCDD) in the MCF-10A cell line: correlation with increased transforming growth factor alpha production. Cancer. Res. 61, 3314-3320.
Dragan, Y. P., Campbell, H. A., Xu, X. H., Pitot, H. C., 1997. Quantitative stereological studies of a 'selection' protocol of hepatocarcinogenesis following initiation in neonatal male and female rats. Carcinogenesis. 18, 149-58.
Dragan, Y.P., Schrenk, D., 2000. Animal studies addressing the carcinogenicity of TCDD (or related compounds) with an emphasis on tumour promotion. Food. Addit. Contam. 17, 289-302.
Franc, M.A., Moffat, I.D., Boutros, P.C., Tuomisto, J.T., Tuomisto, J., Pohjanvirta, R., Okey, A.B., 2008. Patterns of dioxin-altered mRNA expression in livers of dioxin- sensitive versus dioxin-resistant rats. Arch. Toxicol. 82, 809-830.
Goodman, D.G., Sauer, R.M., 1992. Hepatotoxicity and carcinogenicity in female Sprague-Dawley rats treated with 2,3,7,8-tetrachlorodibenzo-p-dioxin (TCDD): a pathology working group reevaluation. Regul. Toxicol. Pharmacol. 15, 245-252.
Hailey, J.R., Walker, N.J., Sells, D.M., Brix, A.E., Jokinen, M.P., Nyska, A., 2005. Clas- sification of proliferative hepatocellular lesions in harlan sprague-dawley rats chronically exposed to dioxin-like compounds. Toxicol. Pathol. 33, 165-174.
Hendrich, S., Campbell, H. A., Pitot, H. C., 1987. Quantitative stereological evaluation of four histochemical markers of altered foci in multistage hepatocarcinogenesis in the rat. Carcinogenesis. 8, 1245-50.
Kociba, R.J., Keyes, D.G., Beyer, J.E., Carreon, R.M., Wade, C.E., Dittenber, D.A., Kalnins, R.P., Frauson, L.E., Park, C.N., Barnard, S.D., Hummel, R.A., Humiston, C.G., 1978. Results of a two-year chronic toxicity and oncogenicity study of 2,3,7,8-tetrachlorodibenzo-p-dioxin in rats. Toxicol. Appl. Pharmacol. 46, 279-303.
Luebeck, E.G., Buchmann, A., Stinchcombe, S., Moolgavkar, S.H., Schwarz, M., 2000. Effects of 2,3,7,8-tetrachlorodibenzo-p-dioxin on initiation and promotion of GST-P-positive foci in rat liver: a quantitative analysis of experimental data using a stochastic model. Toxicol. Appl. Pharmacol. 167, 63-73.
Moolgavkar, S.H., Luebeck, E.G., Buchmann, A., Bock, K.W., 1996. Quantitative analysis of enzyme-altered liver foci in rats initiated with diethylnitrosamine and promoted with 2,3,7,8-tetrachlorodibenzo-p-dioxin or 1,2,3,4,6,7,8- heptachlorodibenzo-p-dioxin. Toxicol. Appl. Pharmacol. 138, 31-42.
Paajarvi, G., Viluksela, M., Pohjanvirta, R., Stenius, U., Hogberg, J., 2005. TCDD ac- tivates Mdm2 and attenuates the p53 response to DNA damaging agents. Carcinogenesis 26, 201-208.
Roberts, R.A., Nebert, D.W., Hickman, J.A., Richburg, J.H., Goldsworthy, T.L., 1997. Perturbation of the mitosis/apoptosis balance: a fundamental mechanism in toxicology. Fundam. Appl. Toxicol. 38, 107-115.
Schwarz, M., Buchmann, A., Stinchcombe, S., Kalkuhl, A., Bock, K., 2000. Ah receptor ligands and tumor promotion: survival of neoplastic cells. Toxicol. Lett. 112e113, 69-77.
Stinchcombe, S., Buchmann, A., Bock, K.W., Schwarz, M., 1995. Inhibition of apoptosis during 2,3,7,8-tetrachlorodibenzo-p-dioxin-mediated tumour pro- motion in rat liver. Carcinogenesis 16, 1271-1275.
Teeguarden, J.G., Dragan, Y.P., Singh, J., Vaughan, J., Xu, Y.H., Goldsworthy, T., Pitot, H.C., 1999. Quantitative analysis of dose- and time-dependent promotion of four phenotypes of altered hepatic foci by 2,3,7,8-tetrachlorodibenzo-p- dioxin in female Sprague-Dawley rats. Toxicol. Sci. 51, 211-223.
Viluksela, M., Bager, Y., Tuomisto, J. T., Scheu, G., Unkila, M., Pohjanvirta, R., Flodstrom, S., Kosma, V. M., Maki-Paakkanen, J., Vartiainen, T., Klimm, C., Schramm, K. W., Warngard, L., Tuomisto, J., 2000. Liver tumor-promoting activity of 2,3,7,8-tetrachlorodibenzo-p-dioxin (TCDD) in TCDD-sensitive and TCDD-resistant rat strains 27. Cancer Res. 60, 6911-6920.
Worner, W., Schrenk, D., 1996. Influence of liver tumor promoters on apoptosis in rat hepatocytes induced by 2-acetylaminofluorene, ultraviolet light, or transforming growth factor beta 1. Cancer. Res. 56, 1272-1278.